DES (desmin)
Homo sapiens, PhosphoSitePlus regulatory sites

Protein type: Cytoskeletal; Motility/polarity/chemotaxis
UniProt: P17661

Modified sites with a known effect (6):
- S12 phosphorylation: YSSSQRVsSYRRTFG | domain Filament_head | function: intracellular localization | process: cytoskeletal reorganization | note: Mutated desmin sites showed failure of desmin filaments to segregate into daughter cells. ; Phosphorylated at the clevage furrow during cytokinesis. | PMID 12686604
- T17 phosphorylation: RVSSYRRtFGGAPGF | domain Filament_head | process: cytoskeletal reorganization | note: Mutated desmin sites showed failure of desmin filaments to segregate into daughter cells. | PMID 12686604
- S32 phosphorylation: PLGSPLSsPVFPRAG | domain Filament_head | function: protein conformation | note: formation of desmin-positive aggregates, decreased Z-bands incorporation | PMID 29483093
- S60 phosphorylation: VYQVSRTsGGAGGLG | domain Filament_head | function: intracellular localization | process: cytoskeletal reorganization | note: Mutated desmin sites showed failure of desmin filaments to segregate into daughter cells. ; Phosphorylated at the clevage furrow during cytokinesis. | PMID 12686604
- T76 phosphorylation: LRASRLGtTRTPSSY | domain Filament_head | process: cytoskeletal reorganization | note: Mutated desmin sites showed failure of desmin filaments to segregate into daughter cells. | PMID 12686604
- T77 phosphorylation: RASRLGTtRTPSSYG | domain Filament_head | process: cytoskeletal reorganization | note: Mutated desmin sites showed failure of desmin filaments to segregate into daughter cells. | PMID 12686604
